7,3'-dihydroxy-4'-methoxyisoflavone
Homo sapiens, Comparative Toxicogenomics Database, MeSH C121707

7,3'-dihydroxy-4'-methoxyisoflavone results in increased expression of protein:
- ABHD14B, BLVRB, ERP29, KRT1, LASP1, NME1, PEBP1, PGAM1, PNPO, PRDX1, STIP1, TAGLN2 (PMID 24455688)
- HIF1A (PMID 37348668)

7,3'-dihydroxy-4'-methoxyisoflavone results in increased expression of mRNA:
- CCNB1, CCNG1, CDK7, MCM6, RBX1, SKP1, UBE3A (PMID 24455688)
- EPO, HIF1A (PMID 21309574)

7,3'-dihydroxy-4'-methoxyisoflavone results in decreased expression of mRNA:
- CCND3, CDKN1A, CDKN1C, CDKN2D, MCM5, RAD9A, SKP2 (PMID 24455688)

7,3'-dihydroxy-4'-methoxyisoflavone results in decreased expression of protein:
- HMGB1, PRDX2 (PMID 24455688)

7,3'-dihydroxy-4'-methoxyisoflavone results in increased phosphorylation of protein:
- MAPK1, MAPK3 (PMID 20686605)

Interactions in context:
- 7,3'-dihydroxy-4'-methoxyisoflavone results in decreased degradation of and results in increased expression of HIF1A protein modified form (PMID 37348668)
- 7,3'-dihydroxy-4'-methoxyisoflavone results in increased expression of and results in decreased degradation of HIF1A protein (PMID 21309574)
- UGT1A1 protein results in increased glucuronidation of 7,3'-dihydroxy-4'-methoxyisoflavone (PMID 25044472)
- UGT1A10 protein results in increased glucuronidation of 7,3'-dihydroxy-4'-methoxyisoflavone (PMID 25044472)
- UGT1A3 protein results in increased glucuronidation of 7,3'-dihydroxy-4'-methoxyisoflavone (PMID 25044472)
- UGT1A7 protein results in increased glucuronidation of 7,3'-dihydroxy-4'-methoxyisoflavone (PMID 25044472)
- UGT1A8 protein results in increased glucuronidation of 7,3'-dihydroxy-4'-methoxyisoflavone (PMID 25044472)
- UGT1A9 protein results in increased glucuronidation of 7,3'-dihydroxy-4'-methoxyisoflavone (PMID 25044472)
- UGT2B7 protein results in increased glucuronidation of 7,3'-dihydroxy-4'-methoxyisoflavone (PMID 25044472)

Effects on cell and tissue processes:
- 7,3'-dihydroxy-4'-methoxyisoflavone results in decreased cell population proliferation, in Hepatocytes, Cell Line, Tumor (PMID 24455688)
